Transcription factor: ALX3 (ALX homeobox 3)
Species: Homo sapiens
Database: CollecTRI
Content: signed transcription factor to target gene interactions collected from curated and text-mined resources

Targets with no sign in the literature, counted as activated by default (3):
- ALX3 (ALX homeobox 3): ExTRI; PMID 23181698
- INS (insulin): ExTRI, NTNU curated; PMID 16825292, 21104068
- SST (somatostatin): ExTRI; PMID 15226305
